DCAF13: innate immunity interactions
Curated in InnateDB. Organism: Homo sapiens.

EED interacts with DCAF13 (physical association). anti bait coimmunoprecipitation, epithelial cell, prostate gland, PMID 24457600; affinity chromatography technology, PMID 24457600